MNXR108604: N6-acetyl-L-lysine:2-oxoglutarate aminotransferase

Reaction: 2-oxoglutarate + N(6)-acetyl-L-lysine = 6-acetamido-2-oxohexanoate + L-glutamate
Mass and charge balanced.
Compounds:
- 2-oxoglutarate (MNXM1368744; chebi:16810), C5H4O5, charge -2, SMILES O=C([O-])CCC(=O)C(=O)[O-]
- N(6)-acetyl-L-lysine (MNXM1574; chebi:58260), C8H16N2O3, charge 0, SMILES CC(=O)NCCCC[C@H]([NH3+])C(=O)[O-]
- 6-acetamido-2-oxohexanoate (MNXM2603; chebi:79192), C8H12NO4, charge -1, SMILES CC(=O)NCCCCC(=O)C(=O)[O-]
- L-glutamate (MNXM741173; chebi:29985), C5H8NO4, charge -1, SMILES [NH3+][C@@H](CCC(=O)[O-])C(=O)[O-]
EC numbers: 2.6.1; 2.6.1.-; 2.6.1.65 (N(6)-acetyl-beta-lysine transaminase)

The same reaction in each source database:
- KEGG R04029 (N6-acetyl-L-lysine:2-oxoglutarate aminotransferase): N6-Acetyl-L-lysine + 2-Oxoglutarate <=> 6-Acetamido-2-oxohexanoate + L-Glutamate
- MetaCyc ACETCAPR-RXN: N6-acetyl-L-lysine + 2-oxoglutarate <=> L-glutamate + 2-keto-6-acetamidocaproate
- Rhea 42504: N(6)-acetyl-L-lysine + 2-oxoglutarate = 6-acetamido-2-oxohexanoate + L-glutamate
- ModelSEED rxn02830 (N6-Acetyl-L-lysine:2-oxoglutarate aminotransferase; N6-acetyl-L-lysine:2-oxoglutarate aminotransferase; R04029): 2-Oxoglutarate + N6-Acetyl-L-lysine = L-Glutamate + 2-Oxo-6-acetamidocaproate
- ModelSEED rxn19024 (ACETCAPR-RXN.c): 2-Oxoglutarate + N6-acetyl-L-lysine = L-Glutamate + 2-Oxo-6-acetamidocaproate
